RPS4XP14 (Homo sapiens): relations recorded in Comparative Toxicogenomics Database

RPS4XP14 is affected by methylparaben [PMID 31745603].